Steroids (cpd28195) in ModelSEED biochemistry

formula C19H31R, charge 0; SMILES *C1CCC2C3CCC4CCCCC4(C)C3CCC12C

Synonyms: a steroid

MetaCyc Steroids; ChEBI 35341

Consumed in:
- O2 + 2 H+ + Reduced-ferredoxins + Steroids <=> H2O + 11-Beta-Hydroxysteroids1 + Oxidized-ferredoxins (rxn27214, EC 1.14.15.4)
- O2 + Donor-H2 + Steroids <=> H2O + 17-Alpha-Hydroxysteroids + Acceptor (rxn27215, EC 1.14.99.9)
- O2 + Donor-H2 + Steroids <=> H2O + 21-Hydroxysteroids + Acceptor (rxn27216, EC 1.14.99.10)
- O2 + 2 H+ + 2 Reduced-adrenal-ferredoxins + Steroids <=> H2O + 11-Beta-Hydroxysteroids1 + 2 Oxidized-adrenal-ferredoxins (rxn41771)
- O2 + 2 H+ + 2 Reduced adrenodoxin + Steroids <=> H2O + 2 Oxidized adrenodoxin + 11-Beta-Hydroxysteroids1 (rxn49000)